# 2,6-Dimethylaniline <=> 4-Hydroxy-2,6-dimethylaniline
KEGG reaction R08301

## Equation
2,6-Dimethylaniline <=> 4-Hydroxy-2,6-dimethylaniline

## Compounds
* 2,6-Dimethylaniline (C11004, C8H11N)
* 4-Hydroxy-2,6-dimethylaniline (C16570, C8H11NO)

## Substrate-product pairs
* 2,6-Dimethylaniline / 4-Hydroxy-2,6-dimethylaniline (RC00490)

## Pathways
* Drug metabolism - cytochrome P450 (map00982)

## Comment
* unclear reaction
* incomplete reaction
